Regulon: ABC3918 regulon
Species: Paenibacillus sp. JDR-2
Database: RegPrecise 3
Regulator family: GntR/Others
Regulator locus tag: Pjdr2_5297
Regulog: ABC3918 - Bacillales
Regulator type: Transcription factor
Size: 5 genes in 1 operons
Method: comparative genomics reconstruction; positions are relative to the first gene's start codon

Regulated operons:
- ABC3919-ABC3918-ABC3917-ABC3916-ABC3915. Site: TATACTGTGTATAAGGATATACACAGTATA at -59 (score 7.9). Genes: ABC3919 (Pjdr2_5298): hypothetical protein; ABC3918 (Pjdr2_5297): Transcriptional regulator, GntR family; ABC3917 (Pjdr2_5296): ABC transporter, ATP-binding protein; ABC3916 (Pjdr2_5295): ABC transporter, ATP-binding protein; ABC3915 (Pjdr2_5294): Putative ABC-type Na+ efflux pump, permease component.
